Reaction: H2O + Phenylacetyl phosphate <-> Phosphate + Phenylacetic acid (SABIO-RK)
MetaNetX Reaction: MNXR131378

Bos taurus: acylphosphatase (EC 3.6.1.7), ACYP1 (P41500). Source: Common-type acylphosphatase: steady-state kinetics and leaving-group dependence (PMID 9355750).
  Phenylacetyl phosphate + H2O => Phenylacetic acid + Phosphate; tissue testis; rate law Michaelis-Menten; kcat/Km(Phenylacetyl phosphate) 1.67e+06 M^-1 s^-1, kcat 384 ± 6 s^-1, Km(Phenylacetyl phosphate) 0.00023 ± 3e-05 M